LOC517246 protein (gene LOC517246, UniProt A6QPX5, BMDBP01424)

Organism: Bos taurus
Type: enzyme
General function: Secondary metabolites biosynthesis, transport and catabolism

Associated metabolites
Iron; Heme